TRNA-queuosine biosynthesis in Dehalococcoides mccartyi (strain ATCC BAA-2266 / KCTC 15142 / 195) (Dehalococcoides ethenogenes (strain 195))

Class: tRNA modification

Member: S-adenosylmethionine:tRNA ribosyltransferase-isomerase, gene queA (DET0796), UniProt Q3Z8C1, EC 2.4.99.17
  7-aminomethyl-7-carbaguanosine(34) in tRNA + S-adenosyl-L-methionine = epoxyqueuosine(34) in tRNA + adenine + L-methionine + 2 H(+) [RHEA:32155]
  Location: Cytoplasm
  Function: Transfers and isomerizes the ribose moiety from AdoMet to the 7-aminomethyl group of 7-deazaguanine (preQ1-tRNA) to give epoxyqueuosine (oQ-tRNA).
  Evidence for the pathway: by sequence model
Member: Epoxyqueuosine reductase QueH, gene queH (DET0607), UniProt Q3Z8V0, EC 1.17.99.6
  epoxyqueuosine(34) in tRNA + AH2 = queuosine(34) in tRNA + A + H2O [RHEA:32159] PMID:28128549
  Function: Catalyzes the conversion of epoxyqueuosine (oQ) to queuosine (Q), which is a hypermodified base found in the wobble positions of tRNA(Asp), tRNA(Asn), tRNA(His) and tRNA(Tyr).
  Evidence for the pathway: curator inference (PMID:28128549)
Member: Queuine tRNA-ribosyltransferase, gene tgt (DET0052), UniProt Q3ZAE2, EC 2.4.2.29
  7-aminomethyl-7-carbaguanine + guanosine(34) in tRNA = 7-aminomethyl-7-carbaguanosine(34) in tRNA + guanine [RHEA:24104]
  Cofactors: Zn(2+)
  Evidence for the pathway: by sequence model
